Published model T_Maritima: Folate biosynthesis
Organism: Thermotoga maritima MSB8
1 reaction.
The model file names no subsystems; reactions are grouped by the subsystem or pathway that their identifiers have in BiGG, VMH, KEGG or MetaCyc, so a group may be only a fragment of its pathway.

- Dihydroneopterin -> 2-Amino-4-hydroxy-6-hydroxymethyl-7,8-dihydropteridine + Glycolaldehyde + H+ in the cytoplasm. dihydroneopterin aldolase, no gene assigned.